Mknk2: innate immunity interactions
Curated in InnateDB. Organism: Mus musculus.

- Complex of 291 interactors (physical association; G3bp1 rna, Mug1 rna, Sepsecs rna, Kif24 rna, Rtn3 rna, Tmem210 rna, Bpifb5 rna, Bcas1 rna, Mamld1 rna, 4933411K16Rik rna, Mfge8 rna, Tead3 rna, Cope rna, P4htm rna, Dnttip1 rna, Rab11fip2 rna, Dnajc10 rna, Src rna, Fbxo28 rna, Fstl4 rna, Mrpl15 rna, Zc3h10 rna, Mob3b rna, Mt4 rna, Bdkrb1 rna, Hmox1 rna, 6030452D12Rik rna, Ubr3 rna, Ikbke rna, Ctnna1 rna, Dcaf7 rna, Kndc1 rna, Camk1g rna, Dcaf5 rna, Hira rna, Ranbp2 rna, Kpnb1 rna, Mink1 rna, BC025446 rna, 1700019G17Rik rna, Ddx17 rna, Taar9 rna, Pgf rna, Mapk8ip2 rna, Rps2 rna, Slc25a4 rna, Chid1 rna, Slc25a1 rna, Pycrl rna, Tmprss3 rna, Gm6460 rna, Draxin rna, Tnxb rna, Fus rna, Rangap1 rna, Stk17b rna, Gtpbp6 rna, Fgfr4 rna, Miox rna, 2310061C15Rik rna, Tnrc6c rna, Nlrc5 rna, Epn1 rna, Dlst rna, Neu1 rna, Asb13 rna, Rere rna, Luc7l2 rna, Srsf1 rna, Ccnc rna, Ebf4 rna, Chd4 rna, Mknk2 rna, Hadh rna, Scarf2 rna, 2310036O22Rik rna, Acsf2 rna, Cxcr4 rna, Ddi2 rna, Mtch2 rna, Zfp692 rna, Ifngr2 rna, March6 rna, Rundc3a rna, Snhg3 rna, Kpna2 rna, Sox15 rna, BC005537 rna, Hdac10 rna, Pcsk7 rna, Npm3 rna, Pfkl rna, Gabarap rna, Serpina10 rna, Ddx51 rna, Sdk2 rna, Csnk1g2 rna, Pi4ka rna, Rnf115 rna, Sumo3 rna, Gnpat rna, Masp2 rna, Tbrg4 rna, Vamp2 rna, Sdf2l1 rna, Alg9 rna, Cth rna, Parvg rna, Tssk5 rna, Sh3rf1 rna, Zranb2 rna, Sec24c rna, Recql5 rna, Psmd6 rna, Parl rna, Rsl24d1 rna, Rnf5 rna, Mdn1 rna, Rab4b rna, Rexo1 rna, Thumpd3 rna, Atp13a2 rna, Pou2af1 rna, Timm23 rna, Chd3 rna, Tmbim6 rna, Ifrd2 rna, Srsf5 rna, Gnas rna, Smg5 rna, Hnrnpab rna, Mal rna, Pex19 rna, Srpr rna, Rnf4 rna, Olfr1163 rna, Traf2 rna, Bap1 rna, Aspa rna, Shisa5 rna, Acaca rna, Ddx50 rna, Olfr684 rna, Rbx1 rna, Coq6 rna, Dtnb rna, Eif4g1 rna, Morc2a rna, Opn5 rna, Anapc2 rna, Lrrc33 rna, Rabggtb rna, Pdia6 rna, Tcf3 rna, Glt8d1 rna, Wdr61 rna, Inhbb rna, Adnp2 rna, Ilf3 rna, Ubp1 rna, Ranbp3 rna, R3hdm1 rna, Mcm7 rna, Xrn2 rna, Hiat1 rna, Mcm4 rna, Pa2g4 rna, P2rx4 rna, Dand5 rna, Slc29a1 rna, Elovl1 rna, Ccna2 rna, Rbm38 rna, Dtymk rna, Appbp2 rna, ORF61 rna, Mef2d rna, Mkrn1 rna, Tkt rna, Ddx49 rna, Dgkz rna, Amy1 rna, Nat10 rna, Ankzf1 rna, Cabin1 rna, Ptp4a2 rna, Lactb2 rna, Pml rna, Imp3 rna, Polr2d rna, Bst2 rna, Emd rna, 2010204K13Rik rna, D4Wsu53e rna, Lrrc71 rna, Rcl1 rna, Arhgap23 rna, Ahcy rna, Bhlhe40 rna, Cyb5r1 rna, Bag3 rna, Ivns1abp rna, Lphn1 rna, Ak2 rna, Spcs3 rna, Tug1 rna, Nedd8 rna, B4galt1 rna, Pitpnm2 rna, 2410001C21Rik rna, Actc1 rna, Rasal1 rna, Rnf123 rna, TDPOZ1 rna, 1300001I01Rik rna, Xrcc6bp1 rna, Rer1 rna, Cyb5b rna, Pcnp rna, Stmn1 rna, Nup62 rna, Gna11 rna, Ncapd2 rna, Dpp7 rna, Vipas39 rna, Arfgap1 rna, Cd72 rna, Mll2 rna, Klhdc2 rna, Mll3 rna, Rmnd1 rna, 2810008D09Rik rna, Wdr77 rna, Slc35c2 rna, Tlk2 rna, Pdcd6 rna, Irf3 rna, Rgl2 rna, Rrnad1 rna, Clk1 rna, BC005624 rna, Zcchc17 rna, Fermt3 rna, Dync1li1 rna, Ing4 rna, Ace rna, Mettl22 rna, Tef rna, Dnaja3 rna, Pafah1b3 rna, Pdcd11 rna, Atp2a1 rna, Sall1 rna, Ctsa rna, Atg4d rna, Rbm6 rna, Slc25a12 rna, Psmb7 rna, Dctn2 rna, Ino80 rna, Chtop rna, Fbxl3 rna, Bmi1 rna, Csnk1d rna, Arl1 rna, Clcn4-2 rna, Tuba3a rna, Oxct1 rna, Trim25 rna, Tbc1d23 rna, Pnp rna, Mbtd1 rna, Trim11 rna, Akt3 rna, Kif1c rna, Prpsap1 rna, Smap2 rna, Larp1 rna, Olfr456 rna, Supt4h1 rna, Spata2 rna, Uhrf1bp1l rna, Sae1 rna). rna immunoprecipitation, B cell, spleen, PMID 23553835
- Mknk2 interacts with Tal1 (physical association; Mknk2 dna). chromatin immunoprecipitation assay, hematopoietic progenitor cell, hematopoietic cell line, PMID 19346495
- Phosphorylation of Mknk2 by Mapk1 (phosphorylation reaction; Mapk1 as enzyme, Mknk2 as enzyme target). in-gel kinase assay, PMID 9155017